Hypothetical model of signaling for internode elongation in submerged deepwater rice
eQTLs Regulating Transcript Variations Associated with Rapid Internode Elongation in Deepwater Rice. Takeshi Kuroha, et al. Front Plant Sci. 2017;8:1753. PMC5645499, F7

Hypothetical model of signaling for internode elongation in submerged deepwater rice. Bold black arrows represent known pathways and dashed arrows the hypothetical pathways described in this study. Red and blue dashed arrows indicate the pathways regulated by genes in the eQTL hotspot on chromosome 1 and 4, respectively. Green dashed arrows indicate the pathway regulated by SK1/2 independent of the eQTL hotspots on chromosomes 1 and 4. Details are described in the “Discussion.”
